Organisms with evidence: Methanosarcina barkeri, Methanosarcina acetivorans
Source: MetaCyc
The source copy stores no step order; order and directions below are inferred from shared metabolites.

Reaction steps:
1. methyl-CoM + a [Co(I) methanethiol-specific corrinoid protein] + H+ <=> a [methyl-Co(III) methanethiol-specific corrinoid protein] + coenzyme M (EC 2.1.1.251)
   enzyme: methylated MtsB protein:coenzyme M methyltransferase [Methanosarcina barkeri], encoded by mtsA (Q48924); activated by Zn2+ (allosteric)
   enzyme: [methyl-Co(III) methanethiol-specific corrinoid protein]:coenzyme M methyltransferase [Methanosarcina acetivorans], encoded by mtpA (Q8TII4)
2. methanethiol + a [Co(I) methanethiol-specific corrinoid protein] => a [methyl-Co(III) methanethiol-specific corrinoid protein] + HS- (EC 2.1.1.251)
   enzyme: methanethiol--corrinoid protein Co-methyltransferase [Methanosarcina barkeri], encoded by mtsA (Q48924)

Genes (2): mtsA, mtpA

Pathway name: methanogenesis from methanethiol

Identifier: PWY-5259
Pathway class: Methanogenesis
Expected taxonomic range: Euryarchaeota
